MNXR145013: Formation of 4-Hydroxy-Butyrate

Reaction: NADH (MNXM10) + succinate semialdehyde (MNXM172) + H(+) (MNXM1) = 4-hydroxybutanoate (MNXM728793) + NAD(+) (MNXM8)
Mass and charge balanced.
EC numbers: 1.1.1.2 (alcohol dehydrogenase (NADP(+))); 1.1.1.61 (4-hydroxybutyrate dehydrogenase); 1.2.1.16 (succinate-semialdehyde dehydrogenase [NAD(P)(+)])

The same reaction in each source database:
- BiGG 4OHBUTm (Formation of 4-Hydroxy-Butyrate): Nicotinamide adenine dinucleotide + 4-Hydroxy-Butyrate = H+ + Nicotinamide adenine dinucleotide - reduced + Succinic semialdehyde
- KEGG R01644 (4-hydroxybutanoate:NAD+ oxidoreductase): 4-Hydroxybutanoic acid + NAD+ <=> Succinate semialdehyde + NADH + H+
- MetaCyc 4-HYDROXYBUTYRATE-DEHYDROGENASE-RXN: 4-hydroxybutanoate + NAD+ <= succinate semialdehyde + NADH + H+
- Rhea 23948: 4-hydroxybutanoate + NAD(+) = succinate semialdehyde + NADH + H(+)
- SABIO-RK 1781: NAD+ + 4-Hydroxybutanoate = NADH + H+ + Succinate semialdehyde
- ModelSEED rxn01201 (4-Hydroxybutanoate:NAD+ oxidoreductase; 4-hydroxybutanoate:NAD+ oxidoreductase; 4-hydroxybutyrate dehydrogenase; R01644; gamma-hydroxybutyrate dehydrogenase): NAD + 4-Hydroxybutanoate = NADH + H+ + 4-Oxobutanoate
- ModelSEED rxn38972 (RXN-6903.m.chlamyexp.NAD_NADH; 4-Hydroxybutanoate:NAD+ oxidoreductase; 4-hydroxybutanoate:NAD+ oxidoreductase; 4-hydroxybutyrate dehydrogenase; gamma-hydroxybutyrate dehydrogenase): NADH + H+ + 4-Oxobutanoate = NAD + 4-Hydroxybutanoate
- VMH 4HBNOX: Nicotinamide adenine dinucleotide + 4-Hydroxybutanoate => h + Nicotinamide adenine dinucleotide - reduced + Succinic semialdehyde
- VMH 4OHBUTm: h + Nicotinamide adenine dinucleotide - reduced + Succinic semialdehyde => Nicotinamide adenine dinucleotide + 4-Hydroxy-Butyrate
